ELAVL4 (ELAV (embryonic lethal, abnormal vision, Drosophila)-like 4 (Hu antigen D))
Signalling relations curated in SPIKE. Organism: Homo sapiens.

- Interacts with: EWSR1 (IP) [PMID 16189514, 16713569]